# Lacinilene C 7-methyl ether
KEGG compound C09695

[Properties]
  Formula: C16H20O3
  Exact mass: 260.1412
  Mol weight: 260.33

[Classification]
  Phytochemical compounds > Terpenoids > Sesquiterpenoids (C15) > Others

[Cross-references]
  CAS: 56362-72-2
  PubChem: 11885
  KNApSAcK: C00003158
  NIKKAJI: J323.032E
